Curated chemical-gene interactions, Comparative Toxicogenomics Database
Organism: Cavia porcellus

Effects on cell and tissue processes:
- the compound results in decreased cardiac muscle contraction, in Heart Atria (PMID 1675573)
- the compound inhibits the reaction [[Deoxyglucose results in decreased glycolytic process] which results in increased vasodilation], in Aorta (PMID 8442533)
- the compound results in decreased regulation of heart rate, in Heart Atria (PMID 1675573)
- the compound inhibits the reaction [Oxygen deficiency results in increased vasodilation], in Aorta (PMID 8442533)

Compound: Tolbutamide (MeSH D014044)
